ModelSEED model template for microbial. Each reaction is followed by the functional roles that bring it into a model.

S-Adenosyl-L-methionine + 2 S + Protein N6-(octanoyl)lysine <=> L-Methionine + H+ + 5'-Deoxyadenosine + Protein N6-(lipoyl)lysine (rxn31528; gapfilling)
S-Adenosyl-L-methionine + 2 S + Octanoyl-ACP <=> L-Methionine + H+ + 5'-Deoxyadenosine + Lipoyl-ACP (rxn31529; gapfilling)
2 H+ + Phytoene => 2 Geranylgeranyl diphosphate (rxn31537; gapfilling)
6 H+ + 6 2-Fluorocyclohexadiene-cis,cis-1,2-diol-1-carboxylate <=> 7 Catechol (rxn31543; gapfilling)
NADPH + O2 + L-Tyrosine => H2O + NADP + CO2 + H+ + (Z)-4-Hydroxyphenylacetaldehyde-oxime (rxn31547; gapfilling)
5 H+ + 5 2-C-methyl-D-erythritol2-4-cyclodiphosphate + 2 Reducedferredoxin => 5 H2O + 5 1-Hydroxy-2-methyl-2-butenyl 4-diphosphate + 2 Oxidizedferredoxin (rxn31548; gapfilling)
0.378 L-Glutamate + 0.74 Glycine + 0.624 L-Alanine + 0.38 L-Lysine + 0.417 L-Aspartate + 0.319 L-Arginine + 0.529 L-Serine + 0.372 L-Methionine + 0.272 L-Tryptophan + 0.336 L-Phenylalanine + 0.307 L-Tyrosine + 0.423 L-Leucine + 0.358 L-Histidine + 0.483 L-Proline + 0.474 L-Valine + 0.467 L-Threonine + 0.423 L-Isoleucine + 0.231 L-Cystine <=> Amino acid (rxn31586; gapfilling)
0.146 Sucrose + 0.111 D-Fructose + 0.067 D-Ribose + 0.055 Galactose + 0.055 D-Mannose + 0.086 UDPgalacturonate + 0.278 alpha-D-Glucose + 2.33 Hemicellulose <=> Carbohydrates (rxn31587; gapfilling)
Glycerol + Linoleate => 3 H2O + Glyceroltrilinolate (rxn31588; gapfilling)
Glycerol + Linolenate => 3 H2O + Glyceroltrilinoleate (rxn31589; gapfilling)
Glycerol + Palmitate => 3 H2O + glycerol tripalmitate (rxn31591; gapfilling)
Glycerol + Palmitoleic acid <=> 3 H2O + Glyceroltripalmitoleate (rxn31592; gapfilling)
3 H2O + Glyceroltristearate => Glycerol + ocdca (rxn31593; gapfilling)
Hemicellulose => 0.144 Galactose + 0.3 D-Mannose + 1.248 Xylose + 0.166 Glucuronate + 0.548 D-Arabinose + 0.166 D-Galacturonate + 3.253 alpha-D-Glucose (rxn31594; gapfilling)
lipids => 1.466 Glycerol trioleate + 0.373 glycerol tripalmitate + 1.035 Glyceroltrilinolate + 0.157 Glyceroltrilinoleate + 0.034 Glyceroltripalmitoleate + 0.093 Glyceroltristearate (rxn31596; gapfilling)
5.641 Cl- + 20.461 K+ <=> Materials (rxn31597; gapfilling)
6.799 Protein + 0.781 Amino acid + 0.061 Nucleic_acids <=> Nitrogenous compounds (rxn31598; gapfilling)
Nucleic_acids => 0.246 ATP + 0.239 GTP + 0.259 CTP + 0.258 UTP + 0.254 dATP + 0.246 dGTP + 0.268 dCTP + 0.259 TTP (rxn31599; gapfilling)
Organic_acids => 1.515 Oxaloacetate + 0.676 Glyoxalate + 0.746 L-Malate + 1.562 Citrate + 0.555 Oxalate + 1.724 cis-Aconitate (rxn31600; gapfilling)
1.527 L-Glutamate + 0.044 Glycine + 1.153 L-Alanine + 5.7e-05 L-Lysine + 0.414 L-Aspartate + 0.096 L-Arginine + 0.612 L-Serine + 0.123 L-Methionine + 0.004 L-Tryptophan + 0.313 L-Phenylalanine + 0.244 L-Tyrosine + 1.509 L-Leucine + 0.091 L-Histidine + 0.762 L-Proline + 0.249 L-Valine + 0.175 L-Threonine + 0.464 L-Isoleucine + 0.031 L-Cystine <=> Protein (rxn31601; gapfilling)
C00267_biomass => alpha-D-Glucose (rxn31608; gapfilling)
Gln-tRNA(Gln) <=> tRNA(Gln) + C00064_biomass (rxn31616; gapfilling)
C00089_biomass => Sucrose (rxn31619; gapfilling)
C02336_biomass => beta-D-Fructose (rxn31629; gapfilling)
Cellulose <=> C00760_biomass (rxn31630; gapfilling)
C00249_biomass => Palmitate (rxn31631; gapfilling)
PPi + C00131_biomass => dATP (rxn31632; gapfilling)
PPi + C00286_biomass => dGTP (rxn31633; gapfilling)
PPi + C00458_biomass => dCTP (rxn31634; gapfilling)
PPi + C00459_biomass => TTP (rxn31635; gapfilling)
PPi + C00044_biomass => GTP (rxn31637; gapfilling)
PPi + C00063_biomass => CTP (rxn31638; gapfilling)
PPi + C00075_biomass => UTP (rxn31639; gapfilling)
C00181_biomass => Xylose (rxn31641; gapfilling)
CO2 + Acetaldehyde => ADP + Pyruvate (rxn31646; gapfilling)
H2O + NAD + RCHO => NADH + 2 ADP + Carboxylic acid (rxn31647; gapfilling)
CO2 + RCHO => ADP + 2-Oxo acid (rxn31648; gapfilling)
ATP + D-fructose-6-phosphate => 3 ADP + D-fructose-1,6-bisphosphate (rxn31649; gapfilling)
ATP + D-Fructose => 3 ADP + D-fructose-6-phosphate (rxn31650; gapfilling)
PPi + D-fructose-6-phosphate => ADP + Phosphate + D-fructose-1,6-bisphosphate (rxn31651; gapfilling)
UTP + D-fructose-6-phosphate => ADP + UDP + D-fructose-1,6-bisphosphate (rxn31652; gapfilling)
ITP + D-fructose-6-phosphate => ADP + IDP + D-fructose-1,6-bisphosphate (rxn31653; gapfilling)
ITP + D-Fructose => ADP + D-fructose-6-phosphate + IDP (rxn31654; gapfilling)
H2O + Lecithin => ADP + Phosphocholine + 1,2-Diacyl-sn-glycerol (rxn31655; gapfilling)
CO2 + alpha-Tolualdehyde => ADP + Phenylpyruvate (rxn31656; gapfilling)
NAD + Dihydrolipoamide => NADH + ADP + Lipoamide (rxn31657; gapfilling)
ATP + Sedoheptulose7-phosphate => 3 ADP + Sedoheptulose 1,7-bisphosphate (rxn31658; gapfilling)
Phosphate + C00281 => H2O + Sedoheptulose 1,7-bisphosphate (rxn31659; gapfilling)
2-Oxoglutarate + L-Cysteate <=> 3-Sulfopyruvate + DL-Glutamate (rxn31662; gapfilling)
2-Oxoglutarate + 3-Sulfinoalanine <=> 3-Sulfinopyruvate + DL-Glutamate (rxn31663; gapfilling)
CO2 + o-Aminophenol => ADP + 3-Hydroxyanthranilate (rxn31664; gapfilling)
H2O + O2 + Indoleacetaldehyde => ADP + H2O2 + Indoleacetate (rxn31665; gapfilling)
ATP + CoA + 4-Hydroxyphenylacetate => ADP + PPi + AMP + 4-Hydroxyphenylacetyl-CoA (rxn31666; gapfilling)
Cyanohydrin <=> HCN + C00709 (rxn31668; gapfilling)
NADPH + O2 + 2 ADP + R-CN <=> H2O + NADP + Cyanohydrin (rxn31669; gapfilling)
HCN + Cysteine <=> ADP + H2S + L-3-Cyanoalanine (rxn31670; gapfilling)
H2O + Phosphatidylinositol => ADP + Inositol 1-phosphate + 1,2-Diacyl-sn-glycerol (rxn31671; gapfilling)
UDP-galactose + Glucocerebroside => ADP + UDP + LacCer (rxn31672; gapfilling)
NAD + 2-methyl-3-hydroxy-butyryl-CoA => NADH + ADP + 2-Methylacetoacetyl-CoA (rxn31677; gapfilling)
NADPH + trans,trans-2,3,4,5-Tetradehydroacyl-CoA => NADP + 3 ADP + trans-2-Enoyl-CoA (rxn31680; gapfilling)
ATP + H2CO3 + Holo-[carboxylase] => 3 ADP + Phosphate + Carboxybiotin-carboxyl-carrier protein (rxn31681; gapfilling)
2 H2O + NAD + 3-Hydroxy-L-1-pyrroline-5-carboxylate => NADH + ADP + L-erythro-4-Hydroxyglutamate (rxn31682; gapfilling)
2 H2O + NADP + 3-Hydroxy-L-1-pyrroline-5-carboxylate => NADPH + ADP + L-erythro-4-Hydroxyglutamate (rxn31683; gapfilling)
Propionyl-CoA + C05461 => CoA + 3alpha,7alpha-Dihydroxy-5beta-24-oxocholestanoyl-CoA (rxn31685; gapfilling)
Cyanohydrin + C00293 => H2O + Cyanoglycoside (rxn31688; gapfilling)
NADPH + O2 + 2-Octaprenyl-6-methoxyphenol => H2O + NADP + ADP + 2-Octaprenyl-6-methoxy-1,4-benzoquinone (rxn31692; gapfilling)
alpha-Maltose <=> Amylose + C00293 (rxn31696; gapfilling)
H2O + NADP + Nitrite + Chinone <=> NADPH + O2 + ADP + PNP (rxn31699; gapfilling)
H2O + NADP + FADH2 + Styrene oxide => NADPH + O2 + 3 ADP + FAD + Styrene (rxn31705; gapfilling)
Phenol + C06235 => Phenylphosphate + RH (rxn31707; gapfilling)
NADP + Lathosterol => NADPH + ADP + 5alpha-Cholesta-7,24-dien-3beta-ol (rxn31710; gapfilling)
UDP + G00002 => UDP-N-acetylglucosamine + N-Acetyl-D-glucosaminyldiphosphodolichol (rxn31711; gapfilling)
GDP-mannose + G00002 <=> GDP + (GlcNAc)2(Man)1(PP-Dol)1 (rxn31712; gapfilling)
GDP-L-fucose + (GlcNAc)4(Man)3(Asn)1 <=> GDP + (GlcNAc)4(LFuc)1(Man)3(Asn)1 (rxn31713; gapfilling)
H2O + trans-4-Carboxymethylenebut-2-en-4-olide => ADP + Maleylacetate (rxn31716; gapfilling)
H2O + NADP + Hydroxyquinol => NADPH + O2 + ADP + Quinol (rxn31717; gapfilling)
NAD + (3S)-3-Hydroxyadipyl-CoA => NADH + ADP + 3-Oxoadipyl-CoA (rxn31720; gapfilling)
CO2 + Acetaldehyde => ADP + 3-Oxopropanoate (rxn31722; gapfilling)
Echinenone => 3-Hydroxyechinenone (rxn31724; gapfilling)
2 ATP + NH3 + H2CO3 => 3 ADP + Phosphate + Carbamoylphosphate (rxn31726; gapfilling)
NADPH + O2 + L-Tryptophan => H2O + NADP + ADP + CO2 + 3-Indoleacetaldoxime (rxn31729; gapfilling)
ATP + L-Serine + tRNA(Sec) <=> 2 ADP + PPi + AMP + L-Seryl-tRNA(Sec) (rxn31730; gapfilling)
NADP + Choline => NADPH + ADP + Betaine aldehyde (rxn31731; gapfilling)
Indoleacetate => ADP + indol (rxn31732; gapfilling)
H2O + 4-N-(N-Acetyl-D-glucosaminyl)-protein => ADP + N-Acetyl-beta-D-glucosaminylamine + Peptide L-aspartate (rxn31733; gapfilling)
C00293 => alpha-D-Glucose (rxn31735; gapfilling)
C00255_biomass => Riboflavin (rxn31738; gapfilling)
C00120_biomass => BIOT (rxn31739; gapfilling)
C00399_biomass => Q (rxn31741; gapfilling)
Thiamin => C00378_biomass (rxn31742; gapfilling)
Nicotinamide <=> C00153_biomass (rxn31743; gapfilling)
NAD + 4-hydroxyproline => NADH + 2 H+ + 3-Hydroxy-L-1-pyrroline-5-carboxylate (rxn31762; gapfilling)
Isopentenyldiphosphate + all-trans-Heptaprenyl diphosphate => PPi + Farnesylfarnesylgeraniol (rxn31768; gapfilling)
FAD + OPC6-CoA <=> FADH2 + OPC6-trans-2-enoyl-CoA (rxn31879; gapfilling)
H2O + L-PHOSPHATIDATE <=> Phosphate + 1,2-Diacyl-sn-glycerol (rxn32013; gapfilling)
2 S-Adenosyl-L-methionine + Dethiobiotin + S-donor <=> 2 L-Methionine + 2 H+ + BIOT + 2 5'-Deoxyadenosine (rxn32031; gapfilling)
FAD + OPC8-CoA <=> FADH2 + OPC8-trans-2-enoyl-CoA (rxn32032; gapfilling)
3 H2O + 3 ATP => 3 ADP + 3 Phosphate + 3 H+ + 8 hn (rxn32035; gapfilling)
NADP + 4-hydroxyproline => NADPH + 2 H+ + 3-Hydroxy-L-1-pyrroline-5-carboxylate (rxn32054; gapfilling)
L-Galactono-1,4-lactone + 2 Cytochromes-C-Oxidized <=> L-Ascorbate + 2 H+ + 2 Cytochrome c2+ (rxn32129; gapfilling)
FAD + OPC4-CoA <=> FADH2 + OPC4-trans-2-enoyl-CoA (rxn32146; gapfilling)
H+ + 4-Methyl-5--2-phosphoethyl-thiazole + 4-amino-5-hydroxymethyl-2-methylpyrimidine-pyrophosphate => PPi + Thiamine phosphate (rxn32181; gapfilling)
D-Glucose + Amylose <=> Maltose (rxn32254; gapfilling)
H2O + NAD + L-Lactaldehyde <=> NADH + 2 H+ + Lactate (rxn32268; gapfilling)
O2 + L-Ascorbate + 2 H+ => 2 H2O + Ascorbate radical (rxn32278; gapfilling)
O2 + 2-Oxoglutarate + L-Proline => CO2 + Succinate + 4-hydroxyproline (rxn32280; gapfilling)
1-18:3-2-18:2-monogalactosyldiacylglycerol => H2O + 1,2-(9Z,12Z,15Z-octadecatrienoyl)-3-O-beta-D-galactosyl-sn-glycerol (rxn32331; gapfilling)
NADPH + O2 + L-Tryptophan => H2O + NADP + CO2 + H+ + 3-Indoleacetaldoxime (rxn32337; gapfilling)
PPi + D-fructose-6-phosphate <=> Phosphate + H+ + beta-D-Fructose 1,6-bisphosphate (rxn32338; gapfilling)
Adenosine 3-5-bisphosphate + indol-3-ylacetothiohydroxamate-O-sulfonate => 3-phosphoadenylylsulfate + Indolylmethyl-desulfoglucosinolate (rxn32348; gapfilling)
D-Lactate + 2 Cytochromes-C-Oxidized <=> Pyruvate + 2 H+ + 2 Cytochrome c2+ (rxn32368; gapfilling)
UTP + N-acetyl-glucosamine-1-phosphate => PPi + UDP-N-acetylglucosamine (rxn32390; gapfilling)
H2O + Ferulate <=> 2 H+ + 2'-Hydroxyferulic acid (rxn32391; gapfilling)
ATP + CoA + Oleate => PPi + AMP + Oleoyl-CoA (rxn32436; gapfilling)
Isopentenyldiphosphate + (E)-geranyl phosphate => PPi + Farnesyldiphosphate (rxn32442; gapfilling)
trdrd <=> 2 H+ + trdox + 2 e- (rxn32467; gapfilling)
ADP + 1,3-diphosphateglycerate => ATP + 3-Phosphoglycerate (rxn32521; gapfilling)
gamma-Carotene => trans-lycopene (rxn32532; gapfilling)
H2O + NAD + CoA + 3-Oxo-2-methylpropanoate <=> NADH + H+ + Propionyl-CoA + H2CO3 (rxn32555; gapfilling)
phenylacetaldoxime => H2O + Benzyl cyanide (rxn32570; gapfilling)
H2O + Maltose => 2 alpha-D-Glucose (rxn32594; gapfilling)
1-(9Z,12Z-octadecadienoyl)-2-(9Z,12Z,15Z-octadecatrienoyl)-3-O-beta-D-galactosyl-sn-glycerol => H2O + 1,2-(9Z,12Z,15Z-octadecatrienoyl)-3-O-beta-D-galactosyl-sn-glycerol (rxn32597; gapfilling)
NAD + 3-Hydroxybutanoyl-CoA <=> NADH + H+ + Acetoacetyl-CoA (rxn32645; gapfilling)
CDP-N-methylethanolamine + 1,2-Diacyl-sn-glycerol <=> CMP + H+ + Phosphatidyl-N-methylethanolamine (rxn32652; gapfilling)
Dethiobiotin + S-donor <=> 2 H+ + 9-mercaptodesthiobiotin (rxn32660; gapfilling)
H+ + Arsenate + Red-Glutaredoxins <=> H2O + Arsenite + Ox-Glutaredoxins (rxn32694; gapfilling)
NH3 + HCN + 4-Oxobutanoate <=> H2O + H+ + 4-Amino-4-cyanobutanoic acid (rxn32792; gapfilling)
GTP + 2 H+ + Reduced flavodoxin <=> H2O + dGTP + Oxidized flavodoxin (rxn32799; gapfilling)
NAD + Lactate <=> NADH + Pyruvate + H+ (rxn32805; gapfilling)
D-Mannose1-phosphate + GDP-L-galactose <=> GDP-mannose + L-Galactose 1-phosphate (rxn32839; gapfilling)
HCN + Mercaptopyruvate <=> Pyruvate + H+ + Thiocyanate (rxn32855; gapfilling)
L-Serine + Selenohomocysteine <=> H2O + Selenocystathionine (rxn32860; gapfilling)
H2O + CoA + 3alpha,7alpha-Dihydroxy-5beta-cholestanoyl-CoA => 4 H+ + Propionyl-CoA + Chenodeoxycholoyl-CoA (rxn32881; gapfilling)
UTP + 2 H+ + Reduced flavodoxin <=> H2O + dUTP + Oxidized flavodoxin (rxn32887; gapfilling)
H2O + indol-3-ylacetothiohydroxamate-O-sulfonate => D-Glucose + Sulfate + H2S + 3-Indoleacetonitrile (rxn32927; gapfilling)
O2 + 4 H+ + 4 Cytochrome c2+ <=> 2 H2O + 4 Cytochromes-C-Oxidized (rxn32937; gapfilling)
NAD + Propionyl-CoA + Oxidized-Flavoproteins <=> NADH + H+ + Acrylyl-CoA + Reduced electron-transferring flavoprotein (rxn32992; gapfilling)
H2O + IAA-Asp => 2 H+ + 2-oxindole-3-acetyl-asp (rxn33013; gapfilling)
H2O + Selenocystathionine <=> NH3 + Pyruvate + Selenohomocysteine (rxn33072; gapfilling)
2-Oxoglutarate + alpha-aminoadipate => L-Glutamate + 2-Oxoadipate (rxn33144; gapfilling)
H2O + (CH3)2NH + Oxidized-Flavoproteins <=> Formaldehyde + 2 H+ + Methanamine + Reduced electron-transferring flavoprotein (rxn33159; gapfilling)
H2O + (CH3)3N + Oxidized-Flavoproteins <=> Formaldehyde + 2 H+ + (CH3)2NH + Reduced electron-transferring flavoprotein (rxn33163; gapfilling)
NADH + 1,3-diphosphateglycerate => NAD + Phosphate + 2 H+ + Glyceraldehyde3-phosphate (rxn33210; gapfilling)
H2O + Sulfite + 2 Cytochromes-C-Oxidized <=> Sulfate + 2 H+ + 2 Cytochrome c2+ (rxn33261; gapfilling)
1,2-Diacyl-sn-glycerol + CDP-N-dimethylethanolamine <=> CMP + H+ + Phosphatidyl-N-dimethylethanolamine (rxn33282; gapfilling)
H2O + 22alpha-Hydroxy-campest-4-en-3-one <=> 2 H+ + (22R,23R)-22,23-Dihydroxy-campest-4-en-3-one (rxn33293; gapfilling)
O2 + 2 4-hydroxyproline => 2 H2O + 2 H+ + 2 3-Hydroxy-L-1-pyrroline-5-carboxylate (rxn33333; gapfilling)
H2O + Melibiose => beta-D-Glucose + beta D-Galactose (rxn33339; gapfilling)
L-Ascorbate + 2 Cytochromes-C-Oxidized <=> 2 H+ + 2 Cytochrome c2+ + Dehydroascorbate (rxn33348; gapfilling)
H2O + NADP + N-methyl-beta-alanine <=> NADPH + Pyruvate + H+ + Methanamine (rxn33408; gapfilling)
2 NADPH + O2 + 2 H+ => 2 H2O + 2 NADP + 8 hn (rxn33418; gapfilling)
NADPH + 1,3-diphosphateglycerate => NADP + Phosphate + 2 H+ + Glyceraldehyde3-phosphate (rxn33477; gapfilling)
2,3-dimethyl-6-phytyl-1,4-benzoquinone => gamma-Tocopherol (rxn33538; gapfilling)
7,9,7',9'-Tetra-cis-lycopene => trans-lycopene (rxn33548; gapfilling)
H2O + Feruloyl-CoA <=> 2 H+ + 6'-hydroxyferuloyl-CoA (rxn33551; gapfilling)
H2O + beta-D-Fructose 1,6-bisphosphate <=> Phosphate + D-fructose-6-phosphate (rxn33589; gapfilling)
alpha-D-Glucose 6-phosphate <=> D-fructose-6-phosphate (rxn33602; gapfilling)
Glucose-1-phosphate + GDP-L-galactose <=> GDP-glucose + L-Galactose 1-phosphate (rxn33631; gapfilling)
CTP + 2 H+ + Reduced flavodoxin <=> H2O + dCTP + Oxidized flavodoxin (rxn33635; gapfilling)
ATP + 1,2-Diacyl-sn-glycerol <=> ADP + H+ + L-PHOSPHATIDATE (rxn33651; gapfilling)
H2O + 6-Phosphosucrose => D-Fructose + beta-D-Glucose 6-phosphate (rxn33675; gapfilling)
H2O + O2 + H2S => 2 H+ + Sulfite (rxn33681; gapfilling)
NADPH + O2 + L-Phenylalanine => H2O + NADP + CO2 + H+ + phenylacetaldoxime (rxn33722; gapfilling)
L-Cysteine + O-Phospho-L-homoserine <=> Phosphate + Cystathionine (rxn33742; gapfilling)
ATP + D-fructose-6-phosphate => ADP + H+ + beta-D-Fructose 1,6-bisphosphate (rxn33754; gapfilling)
H2O + 22alpha-Hydroxy-5alpha-campestan-3-one <=> 2 H+ + 3-Dehydro-6-deoxoteasterone (rxn33771; gapfilling)
H2O + Anhydroglycinol => 4 H+ + Coumestrol (rxn33772; gapfilling)
NADH + H+ + alpha-aminoadipate => H2O + NAD + Allysine (rxn33800; gapfilling)
D-glucose-6-phosphate <=> beta-D-Fructose 6-phosphate (rxn33838; gapfilling)
ADP + Fructose-1,6-Phosphate => ATP + beta-D-Fructose 6-phosphate (rxn33839; gapfilling)
H2O + Fructose-1,6-Phosphate => Phosphate + beta-D-Fructose 6-phosphate (rxn33840; gapfilling)
Fructose-1,6-Phosphate => Glycerone-phosphate + Glyceraldehyde3-phosphate (rxn33841; gapfilling)
NADH + H+ + 1,3 Bisphosphoglycerate => NAD + Phosphate + Glyceraldehyde3-phosphate (rxn33842; gapfilling)
ADP + 1,3 Bisphosphoglycerate => ATP + 3-Phosphoglycerate (rxn33845; gapfilling)
2-Phosphoglycerate => 3-Phosphoglycerate (rxn33847; gapfilling)
2-Phosphoglycerate => Phosphoenolpyruvate (rxn33849; gapfilling)
ADP + Oxaloacetate => ATP + Pyruvate + H2CO3 (rxn33850; gapfilling)
ADP + Succinyl-CoA => ATP + CoA + Succinate (rxn33854; gapfilling)
GDP + Succinyl-CoA => CoA + Succinate + GTP (rxn33855; gapfilling)
H2O + Fumarate => L-Malate (rxn33856; gapfilling)
NADP + 6-Phospho-D-gluconate => NADPH + CO2 + L-ribulose-5-phosphate (rxn33859; gapfilling)
L-ribulose-5-phosphate <=> ribose-5-phosphate (rxn33860; gapfilling)
Cytosolic Ribose 5 Phosphate => L-ribulose-5-phosphate (rxn33861; gapfilling)
L-Xylulose 5-phosphate + Cytosolic Ribose 5 Phosphate => Glyceraldehyde3-phosphate + Sedoheptulose7-phosphate (rxn33865; gapfilling)
Cytosolic Sedoheptulose 1,7 Bisphosphate => Glycerone-phosphate + D-Erythrose4-phosphate (rxn33866; gapfilling)
ATP + Phosphate + Pyruvate => ADP + PPi + Phosphoenolpyruvate (rxn33871; gapfilling)
Cytosolic Sedoheptulose 1,7 Bisphosphate => Phosphate + Sedoheptulose7-phosphate (rxn33874; gapfilling)
NADPH + H+ + 1,3 Bisphosphoglycerate => NADP + Phosphate + Glyceraldehyde3-phosphate (rxn33876; gapfilling)
ATP + L-ribulose-5-phosphate => ADP + H+ + D-Ribulose 1,5-bisphosphate (rxn33877; gapfilling)
0.5 O2 + Glycolate => H2O + Glyoxalate (rxn33878; gapfilling)
NADPH + H+ + 2 Cytochrome c3+ => NADP + 2 Cytochrome c2+ (rxn33885; gapfilling)
(nothing) => hn (rxn33887; gapfilling)
50 ATP + 50 Glucose-1-phosphate <=> 50 ADP + 50 PPi + Starch (rxn33894; gapfilling)
50 Glucose-1-phosphate + 50 Uracil Triphosphate <=> 50 PPi + Starch + 50 Uracil Diphosphate (rxn33895; gapfilling)
Glycerol-3-phosphate + 3 18 Carbon Fatty Acid Chain <=> Phosphate + Lipid (rxn33897; gapfilling)
7 ATP + 14 NADPH + 8 Acetyl-CoA + 14 H+ => 6 H2O + 14 NADP + 7 ADP + 7 Phosphate + 8 CoA + Palmitate (rxn33898; gapfilling)
7 ATP + 14 NADPH + 8 Acetyl-CoA + 14 H+ => 6 H2O + 14 NADP + 7 ADP + 7 Phosphate + 8 CoA + d (rxn33899; gapfilling)
NADH + O2 + H+ + Palmitate => 2 H2O + NAD + hexadecenoate (rxn33900; gapfilling)
NADH + O2 + H+ + hexadecenoate => 2 H2O + NAD + Hexadecadienoic Acid (rxn33902; gapfilling)
NADH + O2 + 3 H+ + Hexadecadienoic Acid => 2 H2O + NAD + Hexadecatrienoic Acid (rxn33903; gapfilling)
NADH + O2 + 3 H+ + Hexadecatrienoic Acid => 2 H2O + NAD + Hexadecatetraenoic Acid (rxn33904; gapfilling)
ATP + 2 NADPH + Acetyl-CoA + 3 H+ + H2CO3 => H2O + 2 NADP + ADP + Phosphate + CoA + CO2 (rxn33905; gapfilling)
NADH + O2 + H+ + ocdca => 2 H2O + NAD + octadecenoate (rxn33907; gapfilling)
NADH + O2 + H+ + octadecenoate => 2 H2O + NAD + Octadecadienoic Acid (rxn33908; gapfilling)
NADH + O2 + 3 H+ + Octadecadienoic Acid => 2 H2O + NAD + Octadecatrienoic Acid (rxn33909; gapfilling)
ATP + CoA + Palmitate <=> PPi + AMP + C (rxn33911; gapfilling)
ATP + CoA + hexadecenoate <=> PPi + AMP + C (rxn33913; gapfilling)
ATP + CoA + Hexadecadienoic Acid <=> PPi + AMP + C (rxn33914; gapfilling)
ATP + CoA + Hexadecatrienoic Acid <=> PPi + AMP + C (rxn33915; gapfilling)
ATP + CoA + Hexadecatetraenoic Acid <=> PPi + AMP + C (rxn33916; gapfilling)
ATP + CoA + ocdca <=> PPi + AMP + C (rxn33917; gapfilling)
ATP + CoA + octadecenoate <=> PPi + AMP + C (rxn33918; gapfilling)
ATP + CoA + Octadecadienoic Acid <=> PPi + AMP + C (rxn33919; gapfilling)
ATP + CoA + Octadecatrienoic Acid <=> PPi + AMP + C (rxn33920; gapfilling)
H2O + UDP-galactose + Glycerol-3-phosphate + 2 d <=> Phosphate + 2 CoA + MGDG + Uracil Diphosphate (rxn33922; gapfilling)
H2O + 2 UDP-galactose + Glycerol-3-phosphate + 2 d <=> Phosphate + 2 CoA + 2,3-Di-O-acyl-1-O-(6-O-alpha-D-galactosyl-beta-D-galactosyl)-D- glycerol + 2 Uracil Diphosphate (rxn33923; gapfilling)
2 H2O + CTP + 2 Glycerol-3-phosphate + 2 C <=> 2 Phosphate + 2 CoA + CMP + Phosphatidylglycerol (rxn33925; gapfilling)
2 H2O + CTP + 2 Glycerol-3-phosphate + 2 d <=> 2 Phosphate + 2 CoA + CMP + Phosphatidylglycerol (rxn33926; gapfilling)
H2O + D-glucose-6-phosphate <=> Phosphate + L-Inositol (rxn33927; gapfilling)
H2O + CTP + Glycerol-3-phosphate + L-Inositol + 2 C <=> 2 CoA + PPi + CMP + Phosphatidylinositol (rxn33928; gapfilling)
H2O + 4 S-Adenosyl-L-methionine + Glycerol-3-phosphate + 1.97 C <=> Phosphate + 2 CoA + 3 S-Adenosyl-homocysteine + Diacylglyceryl-N,N,N-trimethylhomoserine (rxn33929; gapfilling)
H2O + CTP + L-Serine + Glycerol-3-phosphate + 2 C <=> 2 CoA + CO2 + PPi + CMP + Phosphatidylethanolamine (rxn33930; gapfilling)
Glucose-1-phosphate + Uracil Triphosphate => PPi + UDP-glucose (rxn33932; gapfilling)
CO2 + Chlroroplastic 2-Acetolactate => 2 Pyruvate (rxn33933; gapfilling)
NADPH + H+ + Chlroroplastic 2-Acetolactate => H2O + NADP + 3-Methyl-2-oxobutanoate (rxn33934; gapfilling)
L-Glutamate + 3-Methyl-2-oxobutanoate <=> 2-Oxoglutarate + Valine (rxn33935; gapfilling)
NAD + L-Glutamate + 2-Isopropylmalate <=> NADH + CO2 + 2-Oxoglutarate + Leucine (rxn33936; gapfilling)
NADPH + H+ + 2-Aceto-2-hydroxybutanoate => H2O + NADP + 3MOP (rxn33937; gapfilling)
3MOP + Valine <=> 3-Methyl-2-oxobutanoate + Isoleucine (rxn33938; gapfilling)
Pyruvate + Valine <=> 3-Methyl-2-oxobutanoate + Alanine (rxn33939; gapfilling)
Pyruvate + L-Glutamate <=> 2-Oxoglutarate + Alanine (rxn33940; gapfilling)
Glyoxalate + Alanine <=> Pyruvate + Glycine (rxn33941; gapfilling)
ADP + Glutamate 5 Phosphate => ATP + L-Glutamate (rxn33944; gapfilling)
NADPH + H+ + Glutamate 5 Phosphate => H2O + NADP + Phosphate + 1-Pyrroline-5-carboxylate (rxn33945; gapfilling)
NADP + Proline => NADPH + 2 H+ + 1-Pyrroline-5-carboxylate (rxn33946; gapfilling)
2-Oxoglutarate + Mitochindrial Aspartate => L-Glutamate + Oxaloacetate (rxn33947; gapfilling)
L-Glutamate + Oxaloacetate <=> 2-Oxoglutarate + Aspartate (rxn33948; gapfilling)
H2O + Asparagine => NH3 + Aspartate (rxn33950; gapfilling)
ATP + Glutamine + Aspartate => PPi + AMP + L-Glutamate + Asparagine (rxn33951; gapfilling)
ATP + NH3 + L-Glutamate => ADP + Phosphate + H+ + Glutamine (rxn33952; gapfilling)
ADP + Aspartyl-4-phosphate => ATP + Aspartate (rxn33955; gapfilling)
NADPH + Aspartyl-4-phosphate => NADP + Phosphate + Asparatate Semialdehyde (rxn33956; gapfilling)
NADPH + H+ + Asparatate Semialdehyde => NADP + L-Homoserine (rxn33957; gapfilling)
H2S + O-Acetyl-L-serine <=> Acetate + Cysteine (rxn33959; gapfilling)
2-Dehydro-2-deoxyphosphoheptanoate => H2O + Phosphoenolpyruvate + D-Erythrose4-phosphate (rxn33960; gapfilling)
2-Dehydro-2-deoxyphosphoheptanoate => 5-Dehydroquinate (rxn33961; gapfilling)
2-Oxoglutarate + Arogenate => L-Glutamate + Prephenate (rxn33964; gapfilling)
Arogenate => H2O + CO2 + Phenylalanine (rxn33965; gapfilling)
NADP + Arogenate => NADPH + CO2 + H+ + L-Tyrosine (rxn33966; gapfilling)
NADPH + 2-Oxoglutarate + H+ + Glutamine <=> NADP + 2 L-Glutamate (rxn33967; gapfilling)
2 L-Glutamate + 2 Oxidizedferredoxin <=> 2-Oxoglutarate + 2 H+ + Glutamine + 2 Reducedferredoxin (rxn33968; gapfilling)
Formate + Dihydroneopterin phosphate => H2O + GTP (rxn33969; gapfilling)
2 H2O + Dihydroneopterin phosphate => Phosphate + PPi + 7,8-Duhydro-D-neopterin (rxn33970; gapfilling)
7,8-Duhydro-D-neopterin => 6-hydroxymethyl dihydropterin + Glycerose (rxn33971; gapfilling)
AMP + Dihydropterin-CH2OH-Pyrophosphate => ATP + 6-hydroxymethyl dihydropterin (rxn33972; gapfilling)
Chorismate + Glutamine <=> L-Glutamate + ADC (rxn33973; gapfilling)
ABEE + Dihydropterin-CH2OH-Pyrophosphate => PPi + Dihydropteroate (rxn33974; gapfilling)
ATP + Glycerose => ADP + H+ + Glyceraldehyde3-phosphate (rxn33975; gapfilling)
5-Methyltetrahydrofolate + Homocysteine <=> L-Methionine + Tetrahydrofolate (rxn33979; gapfilling)
H2S + O-Acetyl-L-homoserine <=> Acetate + Homocysteine (rxn33980; gapfilling)
H2O + Cystathionine => NH3 + Pyruvate + Homocysteine (rxn33983; gapfilling)
H+ + meso-2,6-Diaminopimelate => CO2 + Lysine (rxn33985; gapfilling)
ATP + NADPH + Acetyl-CoA + 2 L-Glutamate => NADP + ADP + Phosphate + CoA + 2-Oxoglutarate + N-Acetylornithine (rxn33986; gapfilling)
H2O + 2 ATP + H2CO3 + Glutamine + Ornithine => 2 ADP + 2 Phosphate + L-Glutamate + 3 H+ + Citrulline (rxn33987; gapfilling)
PPi + AMP + Arginosuccinate => ATP + Citrulline + Aspartate (rxn33988; gapfilling)
Arginosuccinate => Fumarate + Amino acid(Arg-) (rxn33989; gapfilling)
H2O + ATP + NADPH + Acetyl-CoA + 2 L-Glutamate => NADP + ADP + Phosphate + CoA + 2-Oxoglutarate + Acetate + Ornithine (rxn33990; gapfilling)
PRPP + Chorismate + Glutamine => PPi + Pyruvate + L-Glutamate + H+ + N-5-phosphoribosyl-anthranilate (rxn33991; gapfilling)
-(o-carboxyphenylamino)-1'-deoxyribulose-5'-phosphate => N-5-phosphoribosyl-anthranilate (rxn33992; gapfilling)
-(o-carboxyphenylamino)-1'-deoxyribulose-5'-phosphate => H2O + CO2 + Indoleglycerol phosphate (rxn33993; gapfilling)
PPi + Phophoribosyl ATP => ATP + PRPP (rxn33996; gapfilling)
H2O + Phophoribosyl ATP => PPi + Phosphoribosyl-AMP (rxn33997; gapfilling)
Glutamine + phosphoribulosylformimino-AICAR-phosphate => H2O + L-Glutamate + imidazole acetol-phosphate + AICAR (rxn33998; gapfilling)
2-Oxoglutarate + Histidonol Phosphate => L-Glutamate + imidazole acetol-phosphate (rxn33999; gapfilling)
H2O + Histidonol Phosphate => Phosphate + L-Histidinol (rxn34000; gapfilling)
H2O + 2 NAD + L-Histidinol <=> 2 NADH + 6 H+ + Histidine (rxn34001; gapfilling)
2 ATP + L-Glutamate + Glycine + Cysteine => 2 ADP + 2 Phosphate + GSH + 2 H+ (rxn34002; gapfilling)
2 ATP + Sulfate => ADP + PPi + 3-phosphoadenylylsulfate (rxn34004; gapfilling)
AMP + Sulfite + Oxidized glutathione => 2 GSH + 3-phosphoadenylylsulfate (rxn34005; gapfilling)
0.5 O2 + Sulfite => Sulfate + H+ (rxn34006; gapfilling)
H2S + 3 Oxidizedferredoxin => Sulfite + 3 Reducedferredoxin (rxn34007; gapfilling)
3 NADP + H2S => 3 NADPH + 3 H+ + Sulfite (rxn34008; gapfilling)
Nitrite + 3 Reducedferredoxin => H2O + NH3 + 3 Oxidizedferredoxin + Mitochindrial Hydroxide (rxn34010; gapfilling)
8 ATP + 8 NADPH + 8 L-Glutamate + 8 H+ => 8 NADP + 8 PPi + 8 AMP + 8 L-Glutamate1-semialdehyde (rxn34011; gapfilling)
3.5 O2 + 2 H+ + Hydroxymethylbilane <=> 6 H2O + 6 CO2 + Protoporphyrin (rxn34012; gapfilling)
H2O + ATP + Protoporphyrin + Mg <=> ADP + Phosphate + 2 H+ + Mg-protoporphyrin IX (rxn34013; gapfilling)
PPi + 4-(Cytidine 5-diphosphate)-2-C-methyl-D-Erythritol => CTP + 2-C-Metnyl-D-erythritol-4-phosphate (rxn34018; gapfilling)
ADP + 2-Phospho-4-(Cytidine-5-diphosphate)-2-C-methyl-D-erythritol => ATP + 4-(Cytidine 5-diphosphate)-2-C-methyl-D-Erythritol (rxn34019; gapfilling)
2-Phospho-4-(Cytidine-5-diphosphate)-2-C-methyl-D-erythritol => CMP + 2-C-methyl-D-erythritol2-4-cyclodiphosphate (rxn34020; gapfilling)
2 H+ + 2-C-methyl-D-erythritol2-4-cyclodiphosphate + ProThio => H2O + 1-Hydroxy-2-methyl-2-butenyl 4-diphosphate + ProDS (rxn34021; gapfilling)
2 Isopentenyldiphosphate => PPi + Geranyldiphosphate (rxn34022; gapfilling)
PPi + trans trans farnesyl dipho => Isopentenyldiphosphate + Geranyldiphosphate (rxn34023; gapfilling)
Isopentenyldiphosphate + trans trans farnesyl dipho => PPi + Geranylgeranyl diphosphate (rxn34024; gapfilling)
2 H2O + 2 ATP + CO2 + Glutamine => 2 ADP + Phosphate + L-Glutamate + 3 H+ + Carbamoylphosphate (rxn34026; gapfilling)
Carbamoylphosphate + Aspartate <=> Phosphate + H+ + N-Carbamoyl-L-aspartate (rxn34027; gapfilling)
0.5 O2 + H+ + N-Carbamoyl-L-aspartate => 2 H2O + Orotate (rxn34028; gapfilling)
CO2 + PPi + Uracil Monophosphate => PRPP + Orotate (rxn34029; gapfilling)
ADP + Uracil Diphosphate => ATP + Uracil Monophosphate (rxn34030; gapfilling)
ADP + Uracil Triphosphate => ATP + Uracil Diphosphate (rxn34032; gapfilling)
ATP + NH3 + Uracil Triphosphate => ADP + Phosphate + CTP (rxn34035; gapfilling)
H2O + Deoxy-CDP + ThioS => CDP + ReThio (rxn34037; gapfilling)
ATP + Deoxy-CDP => ADP + dCTP (rxn34038; gapfilling)
PPi + Deoxy-UMP => H2O + dUTP (rxn34041; gapfilling)
5-10-Methylenetetrahydrofolate + Deoxy-UMP => Dihydrofolate + Deoxy-TMP (rxn34042; gapfilling)
ATP + Deoxy-TMP => ADP + dTDP (rxn34043; gapfilling)
ADP + Deoxy-TTP => ATP + dTDP (rxn34044; gapfilling)
Uracil Diphosphate + ReThio => H2O + Deoxy-UDP + ThioS (rxn34047; gapfilling)
ATP + Deoxy-UDP => ADP + dUTP (rxn34048; gapfilling)
H2O + PRPP + Glutamine => PPi + L-Glutamate + 5-Phosphoribosylamine (rxn34051; gapfilling)
ADP + Phosphate + 5-Phospho-D-Ribosyl-Glycinemide => ATP + Glycine + 5-Phosphoribosylamine (rxn34052; gapfilling)
H2O + 5-Methyltetrahydrofolate => 4 H+ + 10-Formyltetrahydrofolate (rxn34053; gapfilling)
10-Formyltetrahydrofolate + 5-Phospho-D-Ribosyl-Glycinemide => Tetrahydrofolate + N-Formyl-GAR (rxn34054; gapfilling)
H2O + ATP + Glutamine + N-Formyl-GAR => ADP + Phosphate + L-Glutamate + H+ + 5'-Phosphoribosylformylglycinamidine (rxn34055; gapfilling)
ATP + 5'-Phosphoribosyl-4-carboxy-5-aminoimidazole + Aspartate => ADP + Phosphate + 2 H+ + SAICAR (rxn34058; gapfilling)
GTP + IMP + Aspartate => Phosphate + GDP + 2 H+ + Adenylosuccinate (rxn34059; gapfilling)
ATP + Deoxy-ADP => ADP + dATP (rxn34062; gapfilling)
PPi + AMP + GMP => H2O + ATP + Glutamine + XMP (rxn34064; gapfilling)
ATP + Deoxy-GDP => ADP + dGTP (rxn34066; gapfilling)
Ethanol + PQQ (Pyrroloquinoline-quinone) oxidized form <=> 2 H+ + Acetaldehyde + PQQ (pyrroloquinoline-quinone) reduced form (rxn34195; gapfilling)
L-Glutamate_biomass => L-Glutamate (rxn34274; gapfilling)
L-Alanine_biomass => L-Alanine (rxn34275; gapfilling)
L-Aspartate_biomass => L-Aspartate (rxn34276; gapfilling)
L-Serine_biomass => L-Serine (rxn34278; gapfilling)
L-Threonine_biomass => L-Threonine (rxn34279; gapfilling)
L-Methionine_biomass => L-Methionine (rxn34280; gapfilling)
L-Cysteine_biomass => L-Cysteine (rxn34281; gapfilling)
L-Leucine_biomass => L-Leucine (rxn34283; gapfilling)
L-Isoleucine_biomass => L-Isoleucine (rxn34284; gapfilling)
L-Glutamine_biomass => L-Glutamine (rxn34285; gapfilling)
L-Arginine_biomass => L-Arginine (rxn34286; gapfilling)
L-Proline_biomass => L-Proline (rxn34287; gapfilling)
L-Lysine_biomass => L-Lysine (rxn34288; gapfilling)
L-Histidine_biomass => L-Histidine (rxn34289; gapfilling)
L-Phenylalanine_biomass => L-Phenylalanine (rxn34290; gapfilling)
L-Tyrosine_biomass => L-Tyrosine (rxn34291; gapfilling)
L-Tryptophan_biomass => L-Tryptophan (rxn34292; gapfilling)
L-Asparagine_biomass => L-Asparagine (rxn34293; gapfilling)
D-Glucose <=> alpha-D-Glucose (rxn34297; gapfilling)
NADH + O2 + Fatty acid <=> NAD + omega-Hydroxy fatty acid (rxn34301; gapfilling)
NADPH + O2 + Fatty acid <=> NADP + omega-Hydroxy fatty acid (rxn34302; gapfilling)
H2O + Starch <=> Maltose (rxn34305; gapfilling)
Selenocysteine + AH2 <=> L-Alanine + Selenide + A (rxn34306; gapfilling)
H2O + 3-Chloroallyl aldehyde => 2 H+ + trans-3-Chloroacrylic acid (rxn34309; gapfilling)
H2O + G00143 => Acetate + G00144 (rxn34310; gapfilling)
CoA + G00145 => Palmitoyl-CoA + G00144 (rxn34311; gapfilling)
UDP + G00162 => UDP-N-acetylglucosamine + G00157 (rxn34313; gapfilling)
UDP + G00164 => UDP-N-acetylglucosamine + G00163 (rxn34314; gapfilling)
H2O + G00171 => D-Glucose + G00010 (rxn34315; gapfilling)
H2O + G00010 => D-Glucose + G00011 (rxn34316; gapfilling)
GDP + G10526 => GDP-mannose + G00005 (rxn34317; gapfilling)
GDP + G00005 => GDP-mannose + G00004 (rxn34318; gapfilling)
H2O + G06780 => Sulfate + G13033 (rxn34320; gapfilling)
1,2-Diacyl-sn-glycerol + G13044 => Phosphatidylethanolamine + G00149 (rxn34322; gapfilling)
H2O + protein-linked asparagine residue (N-glycosylation site) => L-Asparagine (rxn34342; gapfilling)
H2O + D-Glucosamine phosphate <=> NH3 + beta-D-Fructose 6-phosphate (rxn34560; gapfilling)
H2O + UDP-L-arabinose => UDP + H+ + L-Arabinose (rxn34563; gapfilling)
H2O + O2 + 1,3-Propanediamine => NH3 + H2O2 + 3-Aminopropanal (rxn34579; gapfilling)
H2O + 2 H+ + 3-Ureidopropanoate => CO2 + NH3 + beta-Alanine (rxn34582; gapfilling)
NADPH + 2 O2 + 2 H+ + 4-methylzymosterol => 2 H2O + NADP + Formate + Zymosterol (rxn34585; gapfilling)
NADPH + O2 + H+ + 4-methylzymosterol => 2 H2O + NADP + 3-Keto-4-methylzymosterol (rxn34586; gapfilling)
FAD + 5alpha-Cholesta-7,24-dien-3beta-ol <=> FADH2 + 7-Dehydrodesmosterol (rxn34597; gapfilling)
FADH2 + 7-Dehydrodesmosterol <=> FAD + Desmosterol (rxn34599; gapfilling)
S-Adenosyl-L-methionine + beta-Tocopherol => S-Adenosyl-homocysteine + H+ + Vitamin E (rxn34613; gapfilling)
NADPH + H+ + 3-Oxostearoyl-CoA <=> NADP + (S)-3-Hydroxyoctadecanoyl-CoA (rxn34618; gapfilling)
CoA + H+ + octadecenoate (18:1(9Z)) => H2O + Oleoyl-CoA (rxn34620; gapfilling)
H2O + linoleic coenzyme A => CoA + H+ + linoleic acid (all cis C18:2) n-6 (rxn34621; gapfilling)
H2O + alpha-Linolenoyl-CoA => CoA + H+ + alpha-Linolenic acid, C18:3, n-3 (rxn34623; gapfilling)
NADH + O2 + H+ + linoleic coenzyme A => 2 H2O + NAD + gamma-Linolenoyl-CoA (rxn34624; gapfilling)
O2 + beta-Carotene + Reducedferredoxin => H2O + Echinenone + Oxidizedferredoxin (rxn34637; gapfilling)
NADPH + O2 + H+ + Lutein => H2O + NADP + Loroxanthin (rxn34647; gapfilling)
FADH2 + Electron transfer flavoprotein oxidized <=> FAD + 3 H+ + Electron transfer flavoprotein reduced (rxn34657; gapfilling)
2 H+ + Ubiquinone-8 + Electron transfer flavoprotein reduced <=> Ubiquinol-8 + Electron transfer flavoprotein oxidized (rxn34658; gapfilling)

These steps belong to the pathway Other reactions. (part 32 of 37)